MNXR135670: reaction in the MetaNetX namespace

Reaction: N(6)-(dimethylallyl)adenosine 5'-phosphate + NADPH + H2O = NADP(+) + trans-Zeatin riboside monoiphosphate
Not balanced or not checked.
Compounds:
- N(6)-(dimethylallyl)adenosine 5'-phosphate (MNXM2134; chebi:57526), C15H20N5O7P, charge -2, SMILES CC(C)=CCNC1=NC=NC2=C1N=CN2[C@@H]1O[C@H](COP(=O)([O-])[O-])[C@@H](O)[C@H]1O
- NADPH (MNXM738702; chebi:57783), C21H26N7O17P3, charge -4, SMILES NC(=O)C1=CN([C@@H]2O[C@H](COP(=O)([O-])OP(=O)([O-])OC[C@H]3O[C@@H](N4C=NC5=C4N=CN=C5N)[C@H](OP(=O)([O-])[O-])[C@@H]3O)[C@@H](O)[C@H]2O)C=CC1
- H2O (WATER; mnx:WATER), H2O, charge 0, SMILES [H]O[H]
- NADP(+) (MNXM5; chebi:58349), C21H25N7O17P3, charge -3, SMILES NC(=O)C1=CC=C[N+]([C@@H]2O[C@H](COP(=O)([O-])OP(=O)([O-])OC[C@H]3O[C@@H](N4C=NC5=C4N=CN=C5N)[C@H](OP(=O)([O-])[O-])[C@@H]3O)[C@@H](O)[C@H]2O)=C1
- trans-Zeatin riboside monoiphosphate (MNXM7819; seedM:cpd15135)

The same reaction in each source database:
- ModelSEED rxn07844: H2O + NADPH + Isopentenyl-AMP = NADP + 2 H+ + trans-Zeatin riboside monoiphosphate
